acetyl-CoA:taxan-10beta-ol O-acetyltransferase
KEGG reaction R07252

[Equation]
Acetyl-CoA + 10-Desacetyltaxuyunnanin C <=> CoA + Taxuyunnanin C

[Compounds]
  CoA (C00010, C21H36N7O16P3S)
  Acetyl-CoA (C00024, C23H38N7O17P3S)
  Taxuyunnanin C (C15537, C28H40O8)
  10-Desacetyltaxuyunnanin C (C15538, C26H38O7)

[Substrate-product pairs]
  CoA / Acetyl-CoA (RC00004)
  Taxuyunnanin C / 10-Desacetyltaxuyunnanin C (RC00055)

[Enzymes]
  10-hydroxytaxane O-acetyltransferase (EC 2.3.1.163)

[Cross-references]
  RHEA: 18840
